PLA2G2A: pathway-derived functional interactions
Reactome functional interaction network. Organism: Homo sapiens.

- PLA2G2A is functionally linked, without direction, to [same complex, shared input] GPC1.
- PLA2G2A is inhibited by (-) [inhibition] PLA2R1.